glycine metabolism (BRENDA pathway; reactions matched in BKMS-react)

- guanidinoacetate N-methyltransferase (EC 2.1.1.2) [Homo sapiens GAMT; Mus musculus Gamt]: S-adenosyl-L-methionine + guanidinoacetate = S-adenosyl-L-homocysteine + creatine
   note: natural substrates
   ids: KEGG R01883; MetaCyc GUANIDINOACETATE-N-METHYLTRANSFERASE-RXN; SABIO-RK 1943; BRENDA BR43886
- glycine amidinotransferase (EC 2.1.4.1) [Homo sapiens GATM; Mus musculus Gatm]: L-arginine + glycine = L-ornithine + guanidinoacetate
   note: natural substrates
   ids: KEGG R00565; MetaCyc GLYCINE-AMIDINOTRANSFERASE-RXN; SABIO-RK 975; BRENDA BR43955
- alanine transaminase (EC 2.6.1.2) [Homo sapiens GPT, GPT2; Mus musculus Gpt, Gpt2; Saccharomyces cerevisiae S288C ALT1; Escherichia coli K-12 alaA, alaC; Arabidopsis thaliana ALAAT1, ALAAT2, GGAT1, GGAT2]; glycine transaminase (EC 2.6.1.4) [Homo sapiens AADAT; Mus musculus Aadat; Arabidopsis thaliana GGAT1, GGAT2]; branched-chain-amino-acid transaminase (EC 2.6.1.42) [Homo sapiens BCAT1, BCAT2; Mus musculus Bcat1, Bcat2; Saccharomyces cerevisiae S288C BAT1, BAT2; Escherichia coli K-12 ilvE; Arabidopsis thaliana BCAT1, BCAT2, BCAT3, BCAT5, BCAT6; Bacillus subtilis subsp. subtilis str. 168 ilvE, ilvK]; alanine-glyoxylate transaminase (EC 2.6.1.44) [Homo sapiens AGXT, AGXT2; Mus musculus Agxt, Agxt2; Saccharomyces cerevisiae S288C AGX1; Arabidopsis thaliana AGT2, AGT3, At3g08860, GGAT1, GGAT2, AGT1]; 5-aminovalerate transaminase (EC 2.6.1.48) [Escherichia coli K-12 gabT]; aromatic-amino-acid-glyoxylate transaminase (EC 2.6.1.60); kynurenine-oxoglutarate transaminase (EC 2.6.1.7) [Homo sapiens AADAT, GOT2, KYAT1, KYAT3; Mus musculus Aadat, Got2, Kyat1, Kyat3; Saccharomyces cerevisiae S288C ARO9, BNA3]: glycine + 2-oxoglutarate = glyoxylate + L-glutamate
   note: natural substrates
   ids: KEGG R00372; MetaCyc GLYCINE-AMINOTRANSFERASE-RXN; SABIO-RK 839; BRENDA BR47690
- glutamine-pyruvate transaminase (EC 2.6.1.15); beta-alanine-pyruvate transaminase (EC 2.6.1.18) [Homo sapiens AGXT2; Mus musculus Agxt2]; alanine transaminase (EC 2.6.1.2) [Homo sapiens GPT, GPT2; Mus musculus Gpt, Gpt2; Saccharomyces cerevisiae S288C ALT1; Escherichia coli K-12 alaA, alaC; Arabidopsis thaliana ALAAT1, ALAAT2, GGAT1, GGAT2]; glycine transaminase (EC 2.6.1.4) [Homo sapiens AADAT; Mus musculus Aadat; Arabidopsis thaliana GGAT1, GGAT2]; (R)-3-amino-2-methylpropionate-pyruvate transaminase (EC 2.6.1.40) [Homo sapiens AGXT2; Mus musculus Agxt2]; alanine-glyoxylate transaminase (EC 2.6.1.44) [Homo sapiens AGXT, AGXT2; Mus musculus Agxt, Agxt2; Saccharomyces cerevisiae S288C AGX1; Arabidopsis thaliana AGT2, AGT3, At3g08860, GGAT1, GGAT2, AGT1]; serine-glyoxylate transaminase (EC 2.6.1.45) [Arabidopsis thaliana AGT1]; serine-pyruvate transaminase (EC 2.6.1.51) [Homo sapiens AGXT; Mus musculus Agxt; Arabidopsis thaliana AGT1]; kynurenine-oxoglutarate transaminase (EC 2.6.1.7) [Homo sapiens AADAT, GOT2, KYAT1, KYAT3; Mus musculus Aadat, Got2, Kyat1, Kyat3; Saccharomyces cerevisiae S288C ARO9, BNA3]; amine transaminase (EC 2.6.1.B16): L-alanine + glyoxylate = pyruvate + glycine
   note: natural substrates
   ids: KEGG R00369; MetaCyc ALANINE--GLYOXYLATE-AMINOTRANSFERASE-RXN; SABIO-RK 836; BRENDA BR47693
- acetate kinase (EC 2.7.2.1) [Escherichia coli K-12 ackA, eutP, eutQ; Bacillus subtilis subsp. subtilis str. 168 ackA]; propionate kinase (EC 2.7.2.15) [Escherichia coli K-12 tdcD]; carbamate kinase (EC 2.7.2.2) [Escherichia coli K-12 allK]; phosphoribosylglycinamide formyltransferase 1 (EC 2.1.2.2) [Homo sapiens GART; Mus musculus Gart; Saccharomyces cerevisiae S288C ADE8; Escherichia coli K-12 purN; Arabidopsis thaliana PUR3; Bacillus subtilis subsp. subtilis str. 168 purN]: ATP + acetate = ADP + acetyl phosphate
   note: natural substrates
   ids: KEGG R00315; MetaCyc ACETATEKIN-RXN; SABIO-RK 71; BRENDA BR47820
- alcohol oxidase (EC 1.1.3.13); (S)-2-hydroxy-acid oxidase (EC 1.1.3.15) [Homo sapiens HAO1, HAO2; Mus musculus Hao1, Hao2; Arabidopsis thaliana GLO1, GLO2, GLO5, GLO4, GLO3]: glycolate + O2 = glyoxylate + H2O2
   note: natural substrates
   ids: KEGG R00475; MetaCyc RXN-969; SABIO-RK 907; BRENDA BS257485
- glycine dehydrogenase (cytochrome) (EC 1.4.2.1): glycine + H2O + 2 ferricytochrome c = glyoxylate + NH3 + 2 ferrocytochrome c + 2 H+
   note: natural substrates, protein
   ids: KEGG R00364; BRENDA BR36872
- glycine reductase (EC 1.21.4.2): acetyl phosphate + NH3 + thioredoxin disulfide + H2O = glycine + phosphate + thioredoxin
   note: natural substrates, generic
   ids: KEGG R07226; MetaCyc RXN-7566; BRENDA BR47373
- glutamine-pyruvate transaminase (EC 2.6.1.15); glycine-oxaloacetate transaminase (EC 2.6.1.35); glycine transaminase (EC 2.6.1.4) [Homo sapiens AADAT; Mus musculus Aadat; Arabidopsis thaliana GGAT1, GGAT2]; alanine-glyoxylate transaminase (EC 2.6.1.44) [Homo sapiens AGXT, AGXT2; Mus musculus Agxt, Agxt2; Saccharomyces cerevisiae S288C AGX1; Arabidopsis thaliana AGT2, AGT3, At3g08860, GGAT1, GGAT2, AGT1]; serine-glyoxylate transaminase (EC 2.6.1.45) [Arabidopsis thaliana AGT1]; serine-pyruvate transaminase (EC 2.6.1.51) [Homo sapiens AGXT; Mus musculus Agxt; Arabidopsis thaliana AGT1]; aromatic-amino-acid-glyoxylate transaminase (EC 2.6.1.60): L-serine + glyoxylate = 3-hydroxypyruvate + glycine
   note: natural substrates
   ids: KEGG R00588; MetaCyc SERINE--GLYOXYLATE-AMINOTRANSFERASE-RXN,SERINE-GLYOXYLATE-AMINOTRANSFERASE-RXN; SABIO-RK 987; BRENDA BR47394
- glycine oxidase (EC 1.4.3.19) [Bacillus subtilis subsp. subtilis str. 168 thiO]; L-amino-acid oxidase (EC 1.4.3.2) [Homo sapiens IL4I1; Mus musculus Il4i1; Bacillus subtilis subsp. subtilis str. 168 yobN]; D-amino-acid oxidase (EC 1.4.3.3) [Homo sapiens DAO; Mus musculus Dao]: glycine + H2O + O2 = glyoxylate + NH3 + H2O2
   note: natural substrates
   ids: KEGG R00366; MetaCyc 1.4.3.19-RXN; SABIO-RK 833; BRENDA BR40536
- glycine hydroxymethyltransferase (EC 2.1.2.1) [Homo sapiens SHMT1, SHMT2; Mus musculus Shmt1, Shmt2; Saccharomyces cerevisiae S288C SHM2, SHM1; Escherichia coli K-12 glyA; Arabidopsis thaliana SHM4, SHM5, SHM6, SHM7, SHM1, SHM2, SHM3; Bacillus subtilis subsp. subtilis str. 168 glyA]: 5,10-methylenetetrahydrofolate + glycine + H2O = tetrahydrofolate + L-serine
   note: natural substrates
   ids: KEGG R00945; MetaCyc GLYOHMETRANS-RXN; SABIO-RK 95; BRENDA BR40573
- aminomethyltransferase (EC 2.1.2.10) [Homo sapiens AMT; Mus musculus Amt; Saccharomyces cerevisiae S288C GCV1; Escherichia coli K-12 gcvT; Arabidopsis thaliana GDCST; Bacillus subtilis subsp. subtilis str. 168 gcvT]; glycine cleavage system (EC 1.4.1.27); glycine dehydrogenase (aminomethyl-transferring) (EC 1.4.4.2) [Homo sapiens GLDC; Mus musculus Gldc; Saccharomyces cerevisiae S288C GCV2; Escherichia coli K-12 gcvP; Arabidopsis thaliana GLDP1, GLDP2; Bacillus subtilis subsp. subtilis str. 168 gcvPA, gcvPB]: glycine + tetrahydrofolate + NAD+ = 5,10-methylenetetrahydrofolate + NH3 + CO2 + NADH
   note: multienzyme system   multi-step reaction (see R03425+R04125+R03815); Degradation of glycine to ammonia, CO2 and a C1 unit.; natural substrates, multi-step reaction
   ids: KEGG R01221; MetaCyc GCVMULTI-RXN; SABIO-RK 1451; BRENDA BR53167
Gene names in square brackets are Swiss-Prot proteins with that EC number.